Drug: Hydroxyethyl cellulose, boric acid, dibasic sodium phosphate, potassium chloride, sodium chloride and dried sodium carbonate
KEGG drug D07703
Also called: Scopisol (TN)

Properties:
  Component: Hydroxyethyl cellulose, Boric acid, Dibasic sodium phosphate, Potassium chloride, Sodium chloride, Dried sodium carbonate

Efficacy:
  Ophthalmic surgery adjunct

Classification:
  Therapeutic category of drugs in Japan > 1  Agents affecting nervous system and sensory organs > 13  Agents affecting sensory organs > 131  Ophthalmic agents > 1319  Others

Comment:
  Therapeutic category: 1319
  Product: D07703<JP>

Cross-references:
  PubChem: 96024462
